Curated chemical-gene interactions, Comparative Toxicogenomics Database (part 1 of 2)
Organism: Homo sapiens

The compound affects the expression of mRNA:
- ATF6, BECN1, DDIT3, DGAT1, ERN1, FASN, IL6, PLIN2, PLIN4, POLR3G, PRKCD, SCD, SREBF1, TAB3, TGFB1, TGFB2 (PMID 30402207)
- ACOX1 (PMID 24735863)

The compound results in increased expression of mRNA:
- ADAM17, GBA1, SQSTM1 (PMID 36055749)
- FASN, SREBF1 (PMID 23465592)
- CPT1A (PMID 24735863)
- HMGCR (PMID 28554169)
- ITGAM (PMID 16357311)

The compound results in decreased expression of mRNA:
- INS, PPARG (PMID 14625208)
- HADHA (PMID 36055749)
- MIR206 (PMID 37888945)
- MIR26A1 (PMID 30402207)
- PPARA (PMID 24735863)
- SREBF1 (PMID 24121055)

The compound results in decreased expression of protein:
- ACOX1, ADIPOQ, CPT1A, PPARA (PMID 24735863)
- HADHA (PMID 36055749)

The compound results in increased expression of protein:
- IL1B, IL6 (PMID 37888945)
- SREBF1 (PMID 23465592)

The compound results in increased phosphorylation of protein:
- ACACA (PMID 23465592)

The compound affects the susceptibility to protein:
- GHRH (PMID 8923850)

The compound affects the activity of protein:
- LIPE (PMID 14749208)

The compound affects the expression of protein:
- PRKCD (PMID 30402207)

Interactions in context:
- S-allylcysteine promotes the reaction [the compound results in increased phosphorylation of ACACA protein] (PMID 23465592)
- Ditiocarb inhibits the reaction [YY1 protein inhibits the reaction [jujuboside A inhibits the reaction [the compound promotes the reaction [Glucose results in decreased expression of ACOX1 protein]]]] (PMID 39059604)
- the compound promotes the reaction [Glucose results in decreased expression of ACOX1 protein] (PMID 39059604)
- [Fenofibrate co-treated with the compound] results in increased expression of ACOX1 protein (PMID 24735863)
- Fenofibrate inhibits the reaction [the compound results in decreased expression of ACOX1 mRNA] (PMID 24735863)
- Fenofibrate inhibits the reaction [the compound results in decreased expression of ACOX1 protein] (PMID 24735863)
- Fenofibrate promotes the reaction [the compound results in increased expression of ACOX1 mRNA] (PMID 24735863)
- [hugan qingzhi co-treated with the compound] results in increased expression of ACOX1 protein (PMID 24735863)
- hugan qingzhi inhibits the reaction [the compound results in decreased expression of ACOX1 mRNA] (PMID 24735863)
- hugan qingzhi inhibits the reaction [the compound results in decreased expression of ACOX1 protein] (PMID 24735863)
- hugan qingzhi promotes the reaction [the compound results in increased expression of ACOX1 mRNA] (PMID 24735863)
- jujuboside A inhibits the reaction [the compound promotes the reaction [Glucose results in decreased expression of ACOX1 protein]] (PMID 39059604)
- YY1 protein inhibits the reaction [jujuboside A inhibits the reaction [the compound promotes the reaction [Glucose results in decreased expression of ACOX1 protein]]] (PMID 39059604)
- lactucin inhibits the reaction [the compound results in increased expression of ADAM17 mRNA] (PMID 36055749)
- lactucin inhibits the reaction [[[Palmitic Acid co-treated with Oleic Acid] results in increased abundance of the compound] which results in increased expression of ADAM17 mRNA] (PMID 36055749)
- [[Palmitic Acid co-treated with Oleic Acid] results in increased abundance of the compound] which results in increased expression of ADAM17 mRNA (PMID 36055749)
- Fenofibrate inhibits the reaction [the compound results in decreased expression of ADIPOQ protein] (PMID 24735863)
- hugan qingzhi inhibits the reaction [the compound results in decreased expression of ADIPOQ protein] (PMID 24735863)
- AGT protein modified form results in increased abundance of the compound (PMID 16003179)
- [olmesartan co-treated with PD 123319] inhibits the reaction [AGT protein modified form results in increased abundance of the compound] (PMID 16003179)
- MIR26A1 mRNA inhibits the reaction [the compound affects the expression of ATF6 mRNA] (PMID 30402207)
- MIR26A1 mRNA inhibits the reaction [the compound affects the expression of BECN1 mRNA] (PMID 30402207)
- [[Orlistat results in decreased abundance of the compound] which results in decreased secretion of CCK protein] which results in decreased secretion of PNLIP protein (PMID 11408251)
- Ditiocarb inhibits the reaction [YY1 protein inhibits the reaction [jujuboside A inhibits the reaction [the compound promotes the reaction [Glucose results in decreased expression of CPT1A protein]]]] (PMID 39059604)
- the compound promotes the reaction [Glucose results in decreased expression of CPT1A protein] (PMID 39059604)
- Fenofibrate inhibits the reaction [the compound results in decreased expression of CPT1A protein] (PMID 24735863)
- Fenofibrate promotes the reaction [the compound results in increased expression of CPT1A mRNA] (PMID 24735863)
- hugan qingzhi inhibits the reaction [the compound results in decreased expression of CPT1A protein] (PMID 24735863)
- hugan qingzhi promotes the reaction [the compound results in increased expression of CPT1A mRNA] (PMID 24735863)
- jujuboside A inhibits the reaction [the compound promotes the reaction [Glucose results in decreased expression of CPT1A protein]] (PMID 39059604)
- YY1 protein inhibits the reaction [jujuboside A inhibits the reaction [the compound promotes the reaction [Glucose results in decreased expression of CPT1A protein]]] (PMID 39059604)
- the compound promotes the reaction [Glucose results in increased expression of CYP2E1 protein] (PMID 39059604)
- jujuboside A inhibits the reaction [the compound promotes the reaction [Glucose results in increased expression of CYP2E1 protein]] (PMID 39059604)
- MIR26A1 mRNA inhibits the reaction [the compound affects the expression of DDIT3 mRNA] (PMID 30402207)
- MIR26A1 mRNA inhibits the reaction [the compound affects the expression of DGAT1 mRNA] (PMID 30402207)
- MIR26A1 mRNA inhibits the reaction [the compound affects the expression of ERN1 mRNA] (PMID 30402207)
- Bezafibrate inhibits the reaction [the compound results in increased expression of FASN mRNA] (PMID 28554169)
- FASN protein promotes the reaction [Rosiglitazone promotes the reaction [PPARG protein results in increased abundance of the compound]] (PMID 26670611)
- FASN protein results in increased abundance of the compound (PMID 26670611)
- MIR26A1 mRNA inhibits the reaction [the compound affects the expression of FASN mRNA] (PMID 30402207)
- neohesperidin inhibits the reaction [the compound results in increased expression of FASN mRNA] (PMID 28554169)
- Protein Kinase Inhibitors inhibits the reaction [FASN protein results in increased abundance of the compound] (PMID 26670611)
- S-allylcysteine inhibits the reaction [the compound results in increased expression of FASN mRNA] (PMID 23465592)
- FLG mutant form results in increased abundance of the compound (PMID 24061166)
- intybin inhibits the reaction [the compound results in increased expression of GBA1 mRNA] (PMID 36055749)
- intybin inhibits the reaction [[[Palmitic Acid co-treated with Oleic Acid] results in increased abundance of the compound] which results in increased expression of GBA1 mRNA] (PMID 36055749)
- [[Palmitic Acid co-treated with Oleic Acid] results in increased abundance of the compound] which results in increased expression of GBA1 mRNA (PMID 36055749)
- Glucose inhibits the reaction [[Niacin results in decreased abundance of the compound] which results in increased secretion of GCG protein] (PMID 838844)
- [Niacin results in decreased abundance of the compound] which results in increased secretion of GCG protein (PMID 838844)
- Glucose inhibits the reaction [[Niacin results in decreased abundance of the compound] which results in increased secretion of GH1 protein] (PMID 838844)
- [Niacin results in decreased abundance of the compound] which results in increased secretion of GH1 protein (PMID 838844)
- Ditiocarb inhibits the reaction [YY1 protein inhibits the reaction [jujuboside A inhibits the reaction [the compound promotes the reaction [Glucose results in increased expression of GPT protein]]]] (PMID 39059604)
- the compound promotes the reaction [Glucose results in increased expression of GPT protein] (PMID 39059604)
- jujuboside A inhibits the reaction [the compound promotes the reaction [Glucose results in increased expression of GPT protein]] (PMID 39059604)
- YY1 protein inhibits the reaction [jujuboside A inhibits the reaction [the compound promotes the reaction [Glucose results in increased expression of GPT protein]]] (PMID 39059604)
- intybin inhibits the reaction [the compound results in decreased expression of HADHA mRNA] (PMID 36055749)
- intybin inhibits the reaction [the compound results in decreased expression of HADHA protein] (PMID 36055749)
- intybin inhibits the reaction [[[Palmitic Acid co-treated with Oleic Acid] results in increased abundance of the compound] which results in decreased expression of HADHA mRNA] (PMID 36055749)
- intybin inhibits the reaction [[[Palmitic Acid co-treated with Oleic Acid] results in increased abundance of the compound] which results in decreased expression of HADHA protein] (PMID 36055749)
- lactucin inhibits the reaction [the compound results in decreased expression of HADHA mRNA] (PMID 36055749)
- lactucin inhibits the reaction [the compound results in decreased expression of HADHA protein] (PMID 36055749)
- lactucin inhibits the reaction [[[Palmitic Acid co-treated with Oleic Acid] results in increased abundance of the compound] which results in decreased expression of HADHA mRNA] (PMID 36055749)
- lactucin inhibits the reaction [[[Palmitic Acid co-treated with Oleic Acid] results in increased abundance of the compound] which results in decreased expression of HADHA protein] (PMID 36055749)
- [[Palmitic Acid co-treated with Oleic Acid] results in increased abundance of the compound] which results in decreased expression of HADHA mRNA (PMID 36055749)
- [[Palmitic Acid co-treated with Oleic Acid] results in increased abundance of the compound] which results in decreased expression of HADHA protein (PMID 36055749)
- [Tetrazoles analog binds to and results in increased activity of HCAR2 protein] which results in decreased abundance of the compound (PMID 20363624)
- Bezafibrate inhibits the reaction [the compound results in increased expression of HMGCR mRNA] (PMID 28554169)
- neohesperidin inhibits the reaction [the compound results in increased expression of HMGCR mRNA] (PMID 28554169)
- Ditiocarb inhibits the reaction [YY1 protein inhibits the reaction [jujuboside A inhibits the reaction [[the compound co-treated with Glucose] results in increased expression of IL1B protein]]] (PMID 39059604)
- [the compound co-treated with Glucose] results in increased expression of IL1B protein (PMID 39059604)
- icariin inhibits the reaction [the compound results in increased expression of IL1B protein] (PMID 37888945)
- [IL1B protein co-treated with the compound] results in increased chemical synthesis of Nitric Oxide (PMID 9312173)
- jujuboside A inhibits the reaction [[the compound co-treated with Glucose] results in increased expression of IL1B protein] (PMID 39059604)
- MIR206 affects the reaction [icariin inhibits the reaction [the compound results in increased expression of IL1B protein]] (PMID 37888945)
- YY1 protein inhibits the reaction [jujuboside A inhibits the reaction [[the compound co-treated with Glucose] results in increased expression of IL1B protein]] (PMID 39059604)
- Ditiocarb inhibits the reaction [YY1 protein inhibits the reaction [jujuboside A inhibits the reaction [[the compound co-treated with Glucose] results in increased expression of IL6 protein]]] (PMID 39059604)
- [the compound co-treated with Glucose] results in increased expression of IL6 protein (PMID 39059604)
- icariin inhibits the reaction [the compound results in increased expression of IL6 protein] (PMID 37888945)
- jujuboside A inhibits the reaction [[the compound co-treated with Glucose] results in increased expression of IL6 protein] (PMID 39059604)
- MIR206 affects the reaction [icariin inhibits the reaction [the compound results in increased expression of IL6 protein]] (PMID 37888945)
- MIR26A1 mRNA inhibits the reaction [the compound affects the expression of IL6 mRNA] (PMID 30402207)
- YY1 protein inhibits the reaction [jujuboside A inhibits the reaction [[the compound co-treated with Glucose] results in increased expression of IL6 protein]] (PMID 39059604)
- 15-deoxy-delta(12,14)-prostaglandin J2 inhibits the reaction [the compound inhibits the reaction [INS protein results in increased secretion of Glucose]] (PMID 14625208)
- 15-deoxy-delta(12,14)-prostaglandin J2 inhibits the reaction [the compound results in decreased expression of INS mRNA] (PMID 14625208)
- the compound inhibits the reaction [INS protein results in increased secretion of Glucose] (PMID 14625208)
- INS protein inhibits the reaction [Lipopolysaccharides results in increased abundance of the compound] (PMID 20699433)
- Rosiglitazone inhibits the reaction [the compound inhibits the reaction [INS protein results in increased secretion of Glucose]] (PMID 14625208)
- Rosiglitazone inhibits the reaction [the compound results in decreased expression of INS mRNA] (PMID 14625208)
- acetovanillone inhibits the reaction [the compound results in increased expression of ITGAM mRNA] (PMID 16357311)
- diphenyleneiodonium inhibits the reaction [the compound results in increased expression of ITGAM mRNA] (PMID 16357311)
- Glutathione inhibits the reaction [the compound results in increased expression of ITGAM mRNA] (PMID 16357311)
- LPL protein affects the abundance of the compound (PMID 11786490)
- icariin inhibits the reaction [the compound results in decreased expression of MIR206 mRNA] (PMID 37888945)
- MIR26A1 mRNA inhibits the reaction [the compound affects the expression of PLIN2 mRNA] (PMID 30402207)
- MIR26A1 mRNA inhibits the reaction [the compound affects the expression of PLIN4 mRNA] (PMID 30402207)
- MIR26A1 mRNA inhibits the reaction [the compound affects the expression of POLR3G mRNA] (PMID 30402207)
- MIR26A1 mRNA inhibits the reaction [the compound affects the expression of PRKCD mRNA] (PMID 30402207)
- MIR26A1 mRNA inhibits the reaction [the compound affects the expression of PRKCD protein] (PMID 30402207)
- MIR26A1 mRNA inhibits the reaction [the compound affects the expression of SCD mRNA] (PMID 30402207)
- MIR26A1 mRNA inhibits the reaction [the compound affects the expression of SREBF1 mRNA] (PMID 30402207)
- MIR26A1 mRNA inhibits the reaction [the compound affects the expression of TAB3 mRNA] (PMID 30402207)
- MIR26A1 mRNA inhibits the reaction [the compound affects the expression of TGFB1 mRNA] (PMID 30402207)
- MIR26A1 mRNA inhibits the reaction [the compound affects the expression of TGFB2 mRNA] (PMID 30402207)
- PEBP1 protein results in increased abundance of the compound (PMID 26670611)
- [Bezafibrate results in decreased activity of PLTP protein] affects the reaction [Bezafibrate results in decreased abundance of the compound] (PMID 12754275)
- Ditiocarb inhibits the reaction [YY1 protein inhibits the reaction [jujuboside A inhibits the reaction [[Glucose co-treated with the compound] results in decreased expression of PPARA protein]]] (PMID 39059604)
- [Fenofibrate co-treated with the compound] results in increased expression of PPARA mRNA (PMID 24735863)
- Fenofibrate inhibits the reaction [the compound results in decreased expression of PPARA mRNA] (PMID 24735863)
- Fenofibrate inhibits the reaction [the compound results in decreased expression of PPARA protein] (PMID 24735863)
- [Glucose co-treated with the compound] results in decreased expression of PPARA protein (PMID 39059604)
- [hugan qingzhi co-treated with the compound] results in increased expression of PPARA mRNA (PMID 24735863)
- hugan qingzhi inhibits the reaction [the compound results in decreased expression of PPARA mRNA] (PMID 24735863)
- hugan qingzhi inhibits the reaction [the compound results in decreased expression of PPARA protein] (PMID 24735863)
- jujuboside A inhibits the reaction [[Glucose co-treated with the compound] results in decreased expression of PPARA protein] (PMID 39059604)
- neohesperidin inhibits the reaction [the compound results in decreased expression of PPARA protein] (PMID 28554169)
- YY1 protein inhibits the reaction [jujuboside A inhibits the reaction [[Glucose co-treated with the compound] results in decreased expression of PPARA protein]] (PMID 39059604)
- 15-deoxy-delta(12,14)-prostaglandin J2 inhibits the reaction [the compound results in decreased expression of PPARG mRNA] (PMID 14625208)
- PPARG protein mutant form results in increased abundance of the compound (PMID 26670611)
- PPARG protein results in increased abundance of the compound (PMID 26670611)
- Rosiglitazone inhibits the reaction [the compound results in decreased expression of PPARG mRNA] (PMID 14625208)
- Rosiglitazone promotes the reaction [PPARG protein results in increased abundance of the compound] (PMID 26670611)
- UCP1 protein promotes the reaction [PPARG protein mutant form results in increased abundance of the compound] (PMID 26670611)
- UCP1 protein promotes the reaction [Rosiglitazone promotes the reaction [PPARG protein results in increased abundance of the compound]] (PMID 26670611)
- lactucin inhibits the reaction [the compound results in increased expression of SQSTM1 mRNA] (PMID 36055749)
- lactucin inhibits the reaction [[[Palmitic Acid co-treated with Oleic Acid] results in increased abundance of the compound] which results in increased expression of SQSTM1 mRNA] (PMID 36055749)
- [[Palmitic Acid co-treated with Oleic Acid] results in increased abundance of the compound] which results in increased expression of SQSTM1 mRNA (PMID 36055749)
- Bezafibrate inhibits the reaction [the compound results in increased expression of SREBF1 mRNA] (PMID 28554169)
- the compound results in increased expression of and affects the localization of SREBF1 protein (PMID 23465592)
- Fenofibrate inhibits the reaction [the compound results in increased expression of SREBF1 mRNA] (PMID 24735863)
- Fenofibrate inhibits the reaction [the compound results in increased expression of SREBF1 protein] (PMID 24735863)
- hugan qingzhi inhibits the reaction [the compound results in increased expression of SREBF1 mRNA] (PMID 24735863)
- hugan qingzhi inhibits the reaction [the compound results in increased expression of SREBF1 protein] (PMID 24735863)
- neohesperidin inhibits the reaction [the compound results in increased expression of SREBF1 mRNA] (PMID 28554169)
- S-allylcysteine inhibits the reaction [the compound results in increased expression of and affects the localization of SREBF1 protein] (PMID 23465592)
- S-allylcysteine inhibits the reaction [the compound results in increased expression of SREBF1 mRNA] (PMID 23465592)
- [the compound co-treated with Glucose] results in increased expression of TNF protein (PMID 39059604)
- jujuboside A inhibits the reaction [[the compound co-treated with Glucose] results in increased expression of TNF protein] (PMID 39059604)
- YY1 protein inhibits the reaction [jujuboside A inhibits the reaction [[the compound co-treated with Glucose] results in increased expression of TNF protein]] (PMID 39059604)
- [Glucose co-treated with the compound] results in increased expression of YY1 protein (PMID 39059604)
- jujuboside A inhibits the reaction [[Glucose co-treated with the compound] results in increased expression of YY1 protein] (PMID 39059604)

Effects on cell and tissue processes:
- the compound results in increased activation of cysteine-type endopeptidase activity, in Hep G2 Cells (PMID 23465592)
- S-allylcysteine inhibits the reaction [the compound results in increased activation of cysteine-type endopeptidase activity], in Hep G2 Cells (PMID 23465592)
- the compound affects apoptotic process, in Hep G2 Cells (PMID 30402207)
- MIR26A1 mRNA affects the reaction [the compound affects apoptotic process], in Hep G2 Cells (PMID 30402207)
- the compound results in increased cell death, in Hep G2 Cells (PMID 23465592)
- S-allylcysteine inhibits the reaction [the compound results in increased cell death], in Hep G2 Cells (PMID 23465592)
- the compound results in decreased cell redox homeostasis, in Hepatocytes, Cell Line (PMID 24735863)
- the compound results in decreased cell redox homeostasis, in Hep G2 Cells (PMID 24735863)
- [the compound results in decreased cell redox homeostasis] which results in decreased abundance of Antioxidants, in Hepatocytes, Cell Line (PMID 24735863)
- [the compound results in decreased cell redox homeostasis] which results in decreased abundance of Antioxidants, in Hep G2 Cells (PMID 24735863)
- Fenofibrate inhibits the reaction [the compound results in decreased cell redox homeostasis], in Hepatocytes, Cell Line (PMID 24735863)
- Fenofibrate inhibits the reaction [the compound results in decreased cell redox homeostasis], in Hep G2 Cells (PMID 24735863)
- Fenofibrate inhibits the reaction [[the compound results in decreased cell redox homeostasis] which results in decreased abundance of Antioxidants], in Hepatocytes, Cell Line (PMID 24735863)
- Fenofibrate inhibits the reaction [[the compound results in decreased cell redox homeostasis] which results in decreased abundance of Antioxidants], in Hep G2 Cells (PMID 24735863)
- hugan qingzhi inhibits the reaction [the compound results in decreased cell redox homeostasis], in Hepatocytes, Cell Line (PMID 24735863)
- hugan qingzhi inhibits the reaction [the compound results in decreased cell redox homeostasis], in Hep G2 Cells (PMID 24735863)
- hugan qingzhi inhibits the reaction [[the compound results in decreased cell redox homeostasis] which results in decreased abundance of Antioxidants], in Hepatocytes, Cell Line (PMID 24735863)
- hugan qingzhi inhibits the reaction [[the compound results in decreased cell redox homeostasis] which results in decreased abundance of Antioxidants], in Hep G2 Cells (PMID 24735863)

Compound: Fatty Acids, Nonesterified (MeSH D005230)
